Cacodylic Acid
Danio rerio, Comparative Toxicogenomics Database, MeSH D002101

Interactions in context:
- [AS3MT protein results in increased methylation of sodium arsenite] which results in increased abundance of Cacodylic Acid (PMID 22575231)

Effects on cell and tissue processes:
- [sodium arsenite results in increased response to arsenic-containing substance] which results in increased abundance of Cacodylic Acid, in Brain (PMID 22575231)
- [sodium arsenite results in increased response to arsenic-containing substance] which results in increased abundance of Cacodylic Acid, in Gills (PMID 22575231)
- [sodium arsenite results in increased response to arsenic-containing substance] which results in increased abundance of Cacodylic Acid, in Liver (PMID 22575231)
- [sodium arsenite results in increased response to sodium arsenite] which results in increased abundance of Cacodylic Acid, in Tissues (PMID 26057477)
